MNXR202456: reaction in the MetaNetX namespace

Reaction: AH2 (MNXM1105763) + (E)-4-coumaraldehyde (MNXM4534) = (E)-4-coumaroyl alcohol (MNXM1368977) + A (MNXM35)
Not balanced or not checked.
Compounds:
- AH2 (MNXM1105763; chebi:17499), H4*, charge 0, SMILES [H][*]([H])([H])[H]
- (E)-4-coumaraldehyde (MNXM4534; chebi:28353), C9H8O2, charge 0, SMILES O=C/C=C/C1=CC=C(O)C=C1
- (E)-4-coumaroyl alcohol (MNXM1368977; chebi:64555), C9H10O2, charge 0, SMILES OC/C=C/C1=CC=C(O)C=C1
- A (MNXM35; chebi:13193), H4*, charge 0, SMILES [H][*]([H])([H])[H]

The same reaction in each source database:
- Rhea 76451: (E)-4-coumaroyl alcohol + A = (E)-4-coumaraldehyde + AH2
